Relations of Homo sapiens PGD in HumanCyc, through Pathway Commons
These relations were computed from reaction records, so a cited paper may support only one of the underlying steps.

PGD catalyses a step that follows the step catalysed by IDNK [PMID 3858849, 24896608].
PGD catalyses a step that precedes the step catalysed by RPE [PMID 2581946, 3858849, 3932573, 3994686, 4382012, 7396409 and 4 more]; RPIA [PMID 3858849, 3932573, 3994686, 4382012, 8978909, 9920387 and 2 more].